A compound

Properties
- Formula: C13H16O4(C5H8)n

Reactions
- this compound + S-Adenosyl-L-methionine <=> Ubiquinone + S-Adenosyl-L-homocysteine (R08781, EC 2.1.1.64)
- 2-Polyprenyl-3-methyl-6-methoxy-1,4-benzoquinone + NADH + Oxygen <=> this compound + NAD+ + H2O (R13408, EC 1.14.13.253)

Pathways
- Ubiquinone and other terpenoid-quinone biosynthesis (map00130)
- Metabolic pathways (map01100)
- Biosynthesis of secondary metabolites (map01110)
- Biosynthesis of cofactors (map01240)

Modules
- Ubiquinone biosynthesis, eukaryotes, 4-hydroxybenzoate + polyprenyl-PP => ubiquinone (M00128)

Name of this compound: 2-Polyprenyl-3-methyl-5-hydroxy-6-methoxy-1,4-benzoquinone
KEGG compound C17562
Also called: 3-Demethylubiquinone-n

Comment
- Generic compound in reaction hierarchy
- n=5-9

Cross-references
- PubChem: 96023907
- ChEBI: 81185
